MNXR169920: aliphatic desulfoglucosinolate sulfotransferase

Reaction: a (Z)-omega-(methylsulfanyl)-N-sulfo-alkylhydroximate S-glucoside (MNXM1088854) + adenosine 3',5'-bisphosphate (MNXM1103458) = 3'-phosphoadenylyl sulfate (MNXM1104555) + an aliphatic (Z)-desulfo-glucosinolate (MNXM1560851)
Not balanced or not checked.
EC numbers: 2.8.2.38 (aliphatic desulfoglucosinolate sulfotransferase)

The same reaction in each source database:
- Rhea 52724: an aliphatic (Z)-desulfo-glucosinolate + 3'-phosphoadenylyl sulfate = a (Z)-omega-(methylsulfanyl)-N-sulfo-alkylhydroximate S-glucoside + adenosine 3',5'-bisphosphate + H(+)
